UTP14A
Organism: Homo sapiens

Complexes listed under this subunit:
1. HT_DM_Cluster555: UTP14C, DHX37, UTP14A [Compleat; PMID 22036573]